sulfoacetaldehyde:NAD+ oxidoreductase
KEGG reaction R06980

Equation:
Sulfoacetaldehyde + NAD+ + H2O <=> Sulfoacetate + NADH + H+

Compounds:
H2O (C00001, H2O)
NAD+ (C00003, C21H28N7O14P2)
NADH (C00004, C21H29N7O14P2)
H+ (C00080, H)
Sulfoacetaldehyde (C00593, C2H4O4S)
Sulfoacetate (C14179, C2H4O5S)

Substrate-product pairs:
NAD+ / NADH (RC00001)
Sulfoacetaldehyde / Sulfoacetate (RC00080)

Pathways:
Taurine and hypotaurine metabolism (map00430)

Enzymes:
sulfoacetaldehyde dehydrogenase (EC 1.2.1.73)

Orthologs:
sulfoacetaldehyde dehydrogenase (safD, K19699)

Cross-references:
RHEA: 25640
